# IKKB (inhibitor of nuclear factor kappa B kinase subunit beta)

Organism: Homo sapiens
Source: iPTMnet

Substrates (phosphorylation sites) (12):
- FOXO3 (forkhead box O3): S644 (UniProt); PMID 15084260
- IKBKE (inhibitor of nuclear factor kappa B kinase subunit epsilon): S172 (UniProt); PMID 23478265
- IKBKG (inhibitor of nuclear factor kappa B kinase regulatory subunit gamma): S31 (UniProt); S376 (UniProt); S43 (UniProt); PMID 12657630
- IRF5 (interferon regulatory factor 5): S446 (UniProt); PMID 18836453
- IRS1 (insulin receptor substrate 1): S312 (UniProt); PMID 18498745
- NAA10 (N-alpha-acetyltransferase 10, NatA catalytic subunit): S209 (UniProt); PMID 19716809
- NFKB1 (nuclear factor kappa B subunit 1): S927 (UniProt); S932 (UniProt); PMID 11158290, 12482991
- NFKBIA (NFKB inhibitor alpha): S36 (UniProt); PMID 10329681
- RELA (RELA proto-oncogene, NF-kB subunit): S468 (UniProt); S536 (UniProt); PMID 16046471, 10521409
- RIPK1 (receptor interacting serine/threonine kinase 1): S25 (UniProt); S6 (UniProt); PMID 18408713
- RPS3 (ribosomal protein S3): S209 (UniProt); PMID 21399639
- TBK1 (TANK binding kinase 1): S172 (UniProt); PMID 11839743
